Contribution of the gut-liver axis to the immune signaling pathway of NAFLD
The contribution of the gut-liver axis to the immune signaling pathway of NAFLD. Jiayi Liu, et al. Front Immunol. 2022;13:968799. PMC9471422, F2

The destruction of the intestinal epithelial barrier caused by intestinal flora imbalance is an important condition for the development of NAFLD and nonalcoholic steatohepatitis (NASH). Intestinal inflammation and the production of metabolic toxins cause intestinal barrier dysfunction, exposing the liver to flora metabolites and promoting the development of NAFLD. BAs, bile acids; CDCA, chenodeoxycholic acid; CA, cholic acid; DCA, deoxycholic acid; LCA, lithocholic acid; TMAO, trimethylamine oxide; TGR5, Takeda G protein-coupled receptor 5; FGF, fibroblast growth factor; SHP, small heterodimer partner; SREBP-lc, sterol regulatory element-binding protein-lc; SIRT1, sirtuin 1; PGC-1a, proliferator activated receptor g coactivator 1 a; PPARa, peroxisome proliferator activated receptor alpha; GLP, glucagon like peptide; GPR, G protein-coupled receptor; TNF, tumor necrosis factor; IL-6, interleukin; NLRP3, NOD-like receptor protein 3; LPS, lipopolysaccharide; LBP, lipopolysaccharidebinding protein; SIBO, Small intestinal bacterial overgrowth; IPA, Indole-3-propionic acid; IAA, 3-Indoleacetic acid; Myd88, myeloid differentiation factor 88; MAPK, mitogen-activated protein kinase; NF-kB, nuclear factor kappa-B; NO, nitric oxide; ROS, reactive oxygen species; Trp, tryptophan; NAD, nicotinamide adenine dinucleotide; BCAA, branched-chain amino acid; mTORC, mammalian target of rapamycin complex; Akt, protein kinase B; INSIG2a, insulin induced gene 2a; Foxo1, forkhead box O1; Mul1, mitochondrial E3 ubiquitin protein ligase 1; RAB1A, member ras oncogene family; Prdx1, peroxiredoxin 1; Ub, ubiquitin; p-, Phosphorylation.

Automatic matches of the figure's words to Homo sapiens gene names (unchecked): CYP7A1, BAS, FGF19, SIRT1, PPARA, IL10, NLRP3, TLR4, LBP, CD14, MYD88, RAB1A, AKT2, FOXO1, PROX1, PRDX1
Automatic matches of the figure's words to Mus musculus gene names (unchecked): Cyp7a1, Bas, Fgf15, Sirt1, Ppara, Il10, Nlrp3, Lbp, Cd14, Myd88, Rab1a, Akt2, Foxo1, Prox1, Prdx1
